Curated chemical-gene interactions, Comparative Toxicogenomics Database
Organism: Microtus ochrogaster

The compound results in decreased expression of protein:
- TH (PMID 16329116)

Compound: Testosterone Propionate (MeSH D043343)
